Pathway figure: Astragalus polysaccharide attenuates LPS‐related inflammatory osteolysis by suppressing osteoclastogenesis by reducing the MAPK signalling pathway
Paper: Astragalus polysaccharide attenuates LPS‐related inflammatory osteolysis by suppressing osteoclastogenesis by reducing the MAPK signalling pathway. Jianye Yang, et al. J Cell Mol Med. 2021 Jul;25(14):6800-6814. PMC8278124, F8
Possible Homo sapiens genes, matched automatically to the figure's text: TLR4, TRAF2, TRAF6, NFATC1, CTSK, IL6
Possible Mus musculus genes, matched automatically to the figure's text: Traf2, Traf6, Nfatc1, Ctsk, Il6

Caption: Schematic diagram of the suppressing influence of APS on the formation of osteoclast and activity of bone resorption
